Text mining of the figure suggests these Homo sapiens genes: NCF4, CYBA, PRKACB, PRKACG, CYBB, PRKAR1A, IRS1, NOX5, NOS3, RAC1, NCF1, NCF2, PRKAR1B, DUOX1, NOX1, PRKAR2B, PRKACA, DUOX2, NOX3, NOX4, AKT1, PRKAR2A, AKT3, AKT2

Caption: Proposed mechanism(s) underlying the improvement of endothelium‐dependent vasodilation after Roux‐en‐Y gastric bypass (RYGB). Higher circulating glucagon‐like peptide‐1 (GLP‐1) after RYGB activates the endothelial GLP‐1 receptor and downstream protein kinase A (PKA), which inhibits c‐Jun N‐terminal kinase (JNK) 2. JNK2 directly inhibits endothelial NO synthase (eNOS) and insulin receptor substrate‐1 (IRS‐1) in the insulin signaling pathway; PKA and IRS‐1 lead to protein kinase B (Akt) activation, which then directly stimulates eNOS. This, in turn, leads to improved NO bioavailability and vasodilation. In parallel, JNK2 inactivation inhibits reduced nicotinamide ADP (NADPH) oxidase activity and decreases the levels of superoxide anions, which further contributes to preserved NO bioavailability and vasodilation. These beneficial effects of RYGB were mimicked by in vivo pharmacological JNK inhibition. Blue and red arrows indicate experimentally observed activation and inactivation, respectively, of proposed downstream mediators. D‐JNK indicates peptide inhibitor D‐JNKi‐1; and p, phosphorylated.
Paper: Inhibition of Vascular c‐Jun N‐Terminal Kinase 2 Improves Obesity‐Induced Endothelial Dysfunction After Roux‐en‐Y Gastric Bypass. Petia Doytcheva, et al. J Am Heart Assoc. 2017 Nov;6(11):e006441. PMC5721746, Figure 6
Pathway figure: Proposed mechanism(s) underlying the improvement of endothelium‐dependent vasodilation after Roux‐en‐Y gastric bypass (RYGB)
